Organism: Vibrio cholerae serotype O1 (strain ATCC 39315 / El Tor Inaba N16961)

Sub-pathway: phosphatidylethanolamine from CDP-diacylglycerol
Step 2 of 2: Phosphatidylserine decarboxylase proenzyme, gene psd (VC_0339), UniProt Q9KV19, EC 4.1.1.65
  a 1,2-diacyl-sn-glycero-3-phospho-L-serine + H(+) = a 1,2-diacyl-sn-glycero-3-phosphoethanolamine + CO2 [RHEA:20828]
  Cofactors: pyruvate
  Location: Cell membrane; Peripheral membrane protein
  Evidence for the pathway: by sequence model

Pathway: phosphatidylethanolamine biosynthesis (phospholipid metabolism) in Vibrio cholerae serotype O1 (strain ATCC 39315 / El Tor Inaba N16961).
